Type: peptide

Targets:
- AMY1 receptor [CALCR|RAMP1] (antagonist; pKB 8.0; human; PMID 15692146)
- AMY3 receptor [CALCR|RAMP3] (antagonist; pKB 7.7; human; PMID 15692146)
- CT receptor [CALCR] (antagonist; pKB 7.2; human; PMID 15692146)

Ligand: AC187